Pathway figure: Pathway of resveratrol in plant
Paper: The Effects of Resveratrol in the Treatment of Metabolic Syndrome. Chih-Yao Hou, et al. Int J Mol Sci. 2019 Feb;20(3):535. PMC6387422, F1
